The Retinal Degeneration B Protein (RdgB) Family (TC 9.A.78)
============================================================

Transporter Classification Database family. Class 9: Incompletely Characterized Transport Systems; subclass 9.A: Recognized transporters of unknown biochemical mechanism.

The Retinal Degeneration B Protein (RdgB) Family RdgB catalyzes the transfer of phosphatidylinositol (PI) and phosphatidic acid (PA) between membranes (Garner et al. 2012). It may control the phosphatidylinositol concentration in transport vesicles from the subrhabdomeric cisternae (SRC) to the rhabdomere (Vihtelic et al. 1991) and may also function as a calcium transporter (Vihtelic et al. 1991). Eukaryotic proteins containing a phosphatidylinositol transfer (PITP) domain can be divided into two groups, one consisting of small soluble 35-kDa proteins and the other that are membrane- associated and show sequence similarities to the Drosophila retinal degeneration B (rdgB) protein. The rdgB protein consists of four domains, an amino terminal PITP domain, a Ca2+-binding domain, a transmembrane domain and a carboxyl terminal domain that interacts with the protein tyrosine kinase, PYK2. Three mammalian phosphatidylinositol transfer protein membrane-associated genes (PITPNM1, 2 and 3) with homology to Drosophila rdgB have been described and are expressed in the mammalian retina. The rdgB gene plays a critical role in the invertebrate phototransduction pathway, and homologous genes are considered as candidate genes for human eye diseases. Phylogenetic analysis indicates that the human genes arose by gene duplication that occurred very early in animal evolution (Ocaka et al. 2005). PITPNC1 links KRAS to MYC to prevent autophagy in lung and pancreatic cancer (Entrialgo-Cadierno et al. 2023).